# sucrose synthase
EC 2.4.1.13
Class: Transferases > Glycosyltransferases > Hexosyltransferases
Systematic name: NDP-alpha-D-glucose:D-fructose 2-alpha-D-glucosyltransferase (configuration-retaining)
Also called: UDPglucose-fructose glucosyltransferase; sucrose synthetase; sucrose-UDP glucosyltransferase; sucrose-uridine diphosphate glucosyltransferase; uridine diphosphoglucose-fructose glucosyltransferase; NDP-glucose:D-fructose 2-alpha-D-glucosyltransferase

[Reaction]
* NDP-alpha-D-glucose + D-fructose = NDP + sucrose

[Reactions in KEGG]
* UDP-glucose + D-Fructose <=> UDP + Sucrose (R00806)
* UDP-D-glucose + D-Fructose <=> Sucrose + UDP (R06036)
* NDP-glucose + D-Fructose <=> NDP + Sucrose (R07256)
* ADP + Sucrose <=> ADP-glucose + D-Fructose (R08676)

[Substrates]
* NDP-alpha-D-glucose; D-fructose

[Products]
* NDP; sucrose

[Pathways]
* Starch and sucrose metabolism (map00500)
* Metabolic pathways (map01100)
* Biosynthesis of secondary metabolites (map01110)

[Comment]
* Although UDP is generally considered to be the preferred nucleoside diphosphate for sucrose synthase, numerous studies have shown that ADP serves as an effective acceptor molecule to produce ADP-glucose [3-9]. Sucrose synthase has a dual role in producing both UDP-glucose (necessary for cell wall and glycoprotein biosynthesis) and ADP-glucose (necessary for starch biosynthesis) [10].

[Orthologs]
* sucrose synthase (SUS, K00695): Arabidopsis SUS6, SUS4, SUS3, SUS1, SUS5, SUS2

[History]
* EC 2.4.1.13 created 1961, modified 2003

[References]
* Avigad G and Milner Y. UDP-glucose:fructose transglucosylase from sugar beet roots. Methods Enzymol 8:341-345 (1966)
* CARDINI CE et al. The biosynthesis of sucrose. J Biol Chem 214:149-55 (1955) PMID:14367373
* Delmer DP. The purification and properties of sucrose synthetase from etiolated Phaseolus aureus seedlings. J Biol Chem 247:3822-8 (1972) PMID:4624446
* Murata T et al. Enzymic mechanism of starch synthesis in ripening rice grains. 3. Mechanism of the sucrose-starch conversion. Arch Biochem Biophys 113:34-44 (1966) PMID:5941994
* Nakai T et al. An increase in apparent affinity for sucrose of mung bean sucrose synthase is caused by in vitro phosphorylation or directed mutagenesis of Ser11. Plant Cell Physiol 39:1337-41 (1998) PMID:10050318
* Porchia AC et al. Sucrose metabolism in cyanobacteria: sucrose synthase from Anabaena sp. strain PCC 7119 is remarkably different from the plant enzymes with respect to substrate affinity and amino-terminal sequence. Planta 210:34-40 (1999) PMID:10592030
* Ross HA and Davies HV. Purification and Characterization of Sucrose Synthase from the Cotyledons of Vicia faba L. Plant Physiol 100:1008-1013 (1992) PMID:16653008
* Silvius JE and Snyder FW. Comparative Enzymic Studies of Sucrose Metabolism in the Taproots and Fibrous Roots of Beta vulgaris L. Plant Physiol 64:1070-1073 (1979) PMID:16661094
* Tanase K and Yamaki S. Purification and characterization of two sucrose synthase isoforms from Japanese pear fruit. Plant Cell Physiol 41:408-14 (2000) PMID:10845453
* Baroja-Fernandez E et al. Sucrose synthase catalyzes the de novo production of ADPglucose linked to starch biosynthesis in heterotrophic tissues of plants. Plant Cell Physiol 44:500-9 (2003) PMID:12773636
